Pathway figure: The estrogen biosynthetic pathway involving the conversion of the substrate cholesterol to progestogens, androgens and finally estrogens
Paper: Aromatase expression and regulation in breast and endometrial cancer. Hong Zhao, et al. J Mol Endocrinol. ;57(1):R19-R33. PMC5519084, F1

Caption: The estrogen biosynthetic pathway involving the conversion of the substrate cholesterol to progestogens, androgens and finally estrogens. The conversion of androgen to estrone (E1) and estradiol (E2) catalyzed by aromatase (P450arom) is the last and key step for production of estrogen, which binds to estrogen receptor (ER). STAR, steroidogenic acute regulatory protein; P450scc, cholesterol side-chain cleavage enzyme; P450c17, steroid 17α-hydroxylase/17,20 lyase; 3β-HSD, 3β-hydroxysteroid dehydrogenase; 17β-HSD, 17β-hydroxysteroid dehydrogenase.
